# hsa-miR-4687-3p

Organism: Homo sapiens
Source: miRTarBase
Content: experimentally tested microRNA to target interactions; genes are those of the organism named

Weak evidence from HITS-CLIP, PMID 19536157 (3):
UNC80, C1orf52, PPP1R26

Weak evidence from HITS-CLIP, PMID 23313552 (6):
ALPI, B4GALT1, FKBP15, FOLR1, NSA2, PRICKLE4

Weak evidence from HITS-CLIP, PMID 23824327 (5):
FPR1, NDST3, PPP1R3D, SERPINC1, ZNF793

Weak evidence from HITS-CLIP, PMID 24906430 (2):
- KCNIP3 (potassium voltage-gated channel interacting protein 3)
- CABP4 (calcium binding protein 4)

Weak evidence from HITS-CLIP, PMID 27418678 (2):
- CACNA1A (calcium voltage-gated channel subunit alpha1 A)
- RPS6KA6 (ribosomal protein S6 kinase A6)

Weak evidence from PAR-CLIP, PMID 20371350 (3):
RPS17, ZNF584, RRS1

Weak evidence from PAR-CLIP, PMID 22012620 (4):
SMG1, GNL1, NAT10, YES1

Weak evidence from PAR-CLIP, PMID 22100165 (1):
FNBP1

Weak evidence from PAR-CLIP, PMID 22291592 (1):
SLC7A5P2

Weak evidence from PAR-CLIP, PMID 23446348 (5):
- TCF23 (transcription factor 23)
- ADAP1 (ArfGAP with dual PH domains 1)
- AKAP6 (A-kinase anchoring protein 6)
- SLC37A4 (solute carrier family 37 member 4)
- MARCKS (myristoylated alanine rich protein kinase C substrate)

Weak evidence from PAR-CLIP, PMID 23592263 (7):
- NUFIP2 (nuclear FMR1 interacting protein 2)
- ZBTB39 (zinc finger and BTB domain containing 39)
- BARHL1 (BarH like homeobox 1)
- LNPK (lunapark, ER junction formation factor)
- RHOA (ras homolog family member A)
- FHL2 (four and a half LIM domains 2)
- B4GALNT4 (beta-1,4-N-acetyl-galactosaminyltransferase 4)

Weak evidence from PAR-CLIP, PMID 24398324 (1):
TXNIP

Weak evidence from PAR-CLIP, PMID 26701625 (4):
- FOXK1 (forkhead box K1)
- ATG2A (autophagy related 2A)
- PGAP4 (post-GPI attachment to proteins GalNAc transferase 4)
- ECE1 (endothelin converting enzyme 1)

Weak evidence from PAR-CLIP, PMID 27292025 (4):
ABCG4, ERN1, RAB5C, TESPA1
